Automatic matches of the figure's words to Homo sapiens gene names (unchecked): PDK1, MICE, TFRC, FOXP3, ICOS

Caption: Schematic illustration of PDK1 regulates regulatory T cell survival via controlling redox homeostasis. In Treg cells, TCR stimulates PI3K-PDK1-mTOR signaling pathway to maintain the homeostasis and function of Treg cells. Meanwhile, activated PDK1 inhibited the MAPK signaling pathway and maintained the balance of intracellular iron ions. When PDK1 was deleted, the MAPK signaling activity in Treg cells increased, which promoted the up-regulation of the expression of iron transporter CD71, leading to the increase of iron ions in Treg cells, resulting in the production of excessive lipid ROS and the death of Treg cells. In addition, PDK1 also promotes the activation of mTORC1 signaling, which is critical for maintaining Treg cell proliferation and the suppressive molecules expression.
Paper: The kinase PDK1 regulates regulatory T cell survival via controlling redox homeostasis. Peiran Feng, et al. Theranostics. 2021;11(19):9503-9518. PMC8490516, F8
Pathway figure: Kinase PDK1 regulates regulatory T cell survival via controlling redox homeostasis
